MNXR176908: methylsterol monooxygenase

Reaction: NAD(P) (MNXM137) + 4alpha-carboxy-4beta-methyl-5alpha-cholest-7-ene-3beta-ol (MNXM740839) + H2O (WATER) = NAD(P)H (MNXM162231) + 3beta-hydroxy-4beta-methyl-5alpha-cholest-7-ene-4alpha-carbaldehyde (MNXM726155) + O2 (MNXM735438)
Not balanced or not checked.
Compounds:
- NAD(P) (MNXM137; metacycM:NAD-P-OR-NOP), C21H25N7O14P2*, charge -1, SMILES [*]O[C@@H]1[C@H](O)[C@@H](COP(=O)([O-])OP(=O)([O-])OC[C@H]2O[C@@H]([N+]3=CC=CC(C(N)=O)=C3)[C@H](O)[C@@H]2O)O[C@H]1N1C=NC2=C(N)N=CN=C21
- 4alpha-carboxy-4beta-methyl-5alpha-cholest-7-ene-3beta-ol (MNXM740839; chebi:58387), C29H47O3, charge -1, SMILES CC(C)CCC[C@@H](C)[C@H]1CC[C@H]2C3=CC[C@@H]4[C@](C)(CC[C@H](O)[C@@]4(C)C(=O)[O-])[C@H]3CC[C@]12C
- H2O (WATER; mnx:WATER), H2O, charge 0, SMILES [H]O[H]
- NAD(P)H (MNXM162231; metacycM:NADH-P-OR-NOP), C21H26N7O14P2*, charge -2, SMILES [*]O[C@@H]1[C@H](O)[C@@H](COP(=O)([O-])OP(=O)([O-])OC[C@H]2O[C@@H](N3C=CCC(C(N)=O)=C3)[C@H](O)[C@@H]2O)O[C@H]1N1C=NC2=C1N=CN=C2N
- 3beta-hydroxy-4beta-methyl-5alpha-cholest-7-ene-4alpha-carbaldehyde (MNXM726155; chebi:16286), C29H48O2, charge 0, SMILES CC(C)CCC[C@@H](C)[C@H]1CC[C@H]2C3=CC[C@H]4[C@](C)(C=O)[C@@H](O)CC[C@]4(C)[C@H]3CC[C@]12C
- O2 (MNXM735438; chebi:15379), O2, charge 0, SMILES O=O
EC numbers: 1.14.13.72 (Transferred entry: 1.14.18.9)

The same reaction in each source database:
- ModelSEED rxn24145 (methylsterol monooxygenase; 4,4-dimethyl-5alpha-cholest-7-en-3beta-ol,NAD(P)H:oxygen oxidoreductase (hydroxylating); 4,4-dimethyl-5alpha-cholest-7-en-3beta-ol,hydrogen-donor:oxygen oxidoreductase (hydroxylating); 4-methylsterol oxidase; RXN-6269.c; methylsterol hydroxylase): O2 + 3beta-Hydroxy-4beta-methyl-5alpha-cholest-7-ene-4alpha-carbaldehyde + NADH-P-OR-NOP = H2O + 3beta-Hydroxy-4beta-methyl-5alpha-cholest-7-ene-4alpha-carboxylate + NAD-P-OR-NOP
- ModelSEED rxn38400 (4-methylsterol oxidase; 4,4-dimethyl-5alpha-cholest-7-en-3beta-ol,NAD(P)H:oxygen oxidoreductase (hydroxylating); 4,4-dimethyl-5alpha-cholest-7-en-3beta-ol,hydrogen-donor:oxygen oxidoreductase (hydroxylating); RXN-6269.r; methylsterol hydroxylase; methylsterol monooxygenase): O2 + 3beta-Hydroxy-4beta-methyl-5alpha-cholest-7-ene-4alpha-carbaldehyde + NADH-P-OR-NOP = H2O + 3beta-Hydroxy-4beta-methyl-5alpha-cholest-7-ene-4alpha-carboxylate + NAD-P-OR-NOP
